A drug

[Properties]
* Formula: C27H27F2N5O3
* Exact mass: 507.2082
* Mol weight: 507.53

[Efficacy]
* Autoimmune disease treatment, Bruton's tyrosine kinase inhibitor

[Targets]
* BTK

[Pathways of the targets]
* NF-kappa B signaling pathway (hsa04064)
* B cell receptor signaling pathway (hsa04662)
* Fc epsilon RI signaling pathway (hsa04664)

[Metabolism]
* Enzyme: CYP3A4

[Class]
* Antineoplastic
* DG01918  Tyrosine kinase inhibitor
* DG02022  BTK inhibitor
* Metabolizing enzyme substrate
* DG01633  CYP3A/CYP3A4 substrate
* DG02913  CYP3A4 substrate

This drug is Remibrutinib (JAN/USAN/INN).
KEGG drug D12285
Also called: Rhapsido (TN)

[Classification]
* Anatomical Therapeutic Chemical (ATC) classification > L ANTINEOPLASTIC AND IMMUNOMODULATING AGENTS > L04 IMMUNOSUPPRESSANTS > L04A IMMUNOSUPPRESSANTS > L04AA Selective immunosuppressants > L04AA60 Remibrutinib
* Drug groups > Antineoplastic > DG01918  Tyrosine kinase inhibitor > DG02022  BTK inhibitor
* Drug groups > Metabolizing enzyme substrate > DG01633  CYP3A/CYP3A4 substrate > DG02913  CYP3A4 substrate
* Target-based classification of drugs > Protein kinases > Non-receptor tyrosine kinases > TEC family > BTK
* New drug approvals in the USA [br08319.html] > New molecular entities and new therapeutic biological products
* New drug approvals in the USA, Europe and Japan [br08328.html] > Approval dates by FDA, EMA and PMDA
* Drug metabolizing enzymes and transporters [br08309.html] > Drug metabolizing enzymes

[Comment]
* Treatment of chronic spontaneous urticaria
* ATC code: L04AA60
* Product: D12285<US>

[Cross-references]
* CAS: 1787294-07-8
* PubChem: 497620698
* ChEBI: 746867
